Candidate Homo sapiens genes, from OCR of the figure and alias matching: MTOR, EGFR, FAS, EGF

Caption: Top illustration shows disruptions in normal cell survival and normal apoptosis in glioblastoma. A combination of pro–cell survival and antiapoptotic events triggers resistance to death-inducing stimuli, and increased activity of PI3K—by way of extracellular factors (eg, EGF and PDGF) or inherently abnormal RTKs (eg, constitutively active EGFRvIII mutant)—leads to increased downstream pathway signaling effects. Decreased proapoptotic activity in the extrinsic and intrinsic apoptosis pathways is a substantial contributor to enhanced survival. Bottom illustration shows therapeutic agents used to target contributors to cell survival and antiapoptosis, which overlap those used in antiangiogenesis and antiproliferation therapies and include receptor inhibitors and inhibitors of Akt and mTOR. Other newer strategies include targeting the apoptosis pathway with gossypol, adenoviral p53 therapy to restore tumor suppressor activity, and recombinant TNF-related apoptosis-inducing ligand (TRAIL). Bcl-2 = B-cell lymphoma 2 oncogene, TNFR1 = tumor necrosis factor R1, TP53 = mutant tumor p53.
Paper: Genetics of Glioblastoma: A Window into Its Imaging and Histopathologic Variability. Clifford J. Belden, et al. Radiographics.  October 2011;31(6):1717-1740. PMC5410960, Figure 16
Pathway figure: Top illustration shows disruptions in normal cell survival and normal apoptosis in glioblastoma
